Curated chemical-gene interactions, Comparative Toxicogenomics Database
Organism: Canis lupus familiaris

Effects on cell and tissue processes:
- the compound inhibits the reaction [Tolazoline results in increased vasodilation], in Muscle, Skeletal, Blood Vessels (PMID 94629)
- [Pyrilamine co-treated with the compound] inhibits the reaction [Histamine results in increased vasodilation], in Muscle, Skeletal, Blood Vessels (PMID 94629)

Compound: Metiamide (MeSH D008785)
